Thiamine diphosphate biosynthesis in Nautilia profundicola (strain ATCC BAA-1463 / DSM 18972 / AmH)

Class: Cofactor biosynthesis

Member: Phosphomethylpyrimidine synthase, gene thiC (NAMH_0346), UniProt B9L811, EC 4.1.99.17
  5-amino-1-(5-phospho-beta-D-ribosyl)imidazole + S-adenosyl-L-methionine = 4-amino-2-methyl-5-(phosphooxymethyl)pyrimidine + CO + 5'-deoxyadenosine + formate + L-methionine + 3 H(+) [RHEA:24840]
  Cofactors: [4Fe-4S] cluster
  Evidence for the pathway: by sequence model
Member: Thiazole synthase, gene thiG (NAMH_0083), UniProt B9L7B6, EC 2.8.1.10
  [ThiS sulfur-carrier protein]-C-terminal-Gly-aminoethanethioate + 2-iminoacetate + 1-deoxy-D-xylulose 5-phosphate = [ThiS sulfur-carrier protein]-C-terminal Gly-Gly + 2-[(2R,5Z)-2-carboxy-4-methylthiazol-5(2H)-ylidene]ethyl phosphate + 2 H2O + H(+) [RHEA:26297]
  Location: Cytoplasm
  Evidence for the pathway: by sequence model
